MNXR170477: flavonoid 3',5'-methyltransferase

Reaction: S-adenosyl-L-homocysteine + H(+) + a 3'-methoxyflavone = S-adenosyl-L-methionine + a 3'-hydroxyflavone
Mass and charge balanced.
EC numbers: 2.1.1.267 (flavonoid 3',5'-methyltransferase); 2.1.1.42 (flavone 3'-O-methyltransferase)

The same reaction in each source database:
- Rhea 55332: a 3'-hydroxyflavone + S-adenosyl-L-methionine = a 3'-methoxyflavone + S-adenosyl-L-homocysteine + H(+)
